Exchange and demand reactions in Blattabacterium cuenoti
Subsystem of Ponce-de-Léon2013 - Genome scale metabolic model for Blattabacterium cuenoti (iMP240) (BioModels MODEL1311070000), a genome-scale metabolic model of Blattabacterium cuenoti. It holds 48 reactions.

Boundary reactions, extraorganism, leaves the system: Acetate_C2H3O2; 2-Oxoglutarate_C5H4O5; L-Alanine_C3H7NO2; L-Arginine_C6H15N4O2; L-Aspartate_C4H6NO4; L-Cysteine_C3H7NO2S; Formate_CH1O2; D-Fructose_C6H12O6; Fumarate_C4H2O4; L-Glutamate_C5H8NO4; D-Glyceraldehyde_C3H6O3; L-Histidine_C6H9N3O2; L-Isoleucine_C6H13NO2; L-Leucine_C6H13NO2; L-Lysine_C6H15N2O2; L-Malate_C4H4O5; L-Methionine_C5H11NO2S; Ammonium_H4N; L-Phenylalanine_C9H11NO2; Pyruvate_C3H3O3; L-Serine_C3H7NO3; Succinate_C4H4O4; L-Threonine_C4H9NO3; L-Tryptophan_C11H12N2O2; L-Tyrosine_C9H11NO3; L-Valine_C5H11NO2.
Boundary reactions, extraorganism, both ways: L-Asparagine_C4H8N2O3; CO2_CO2; Fe2+_Fe; L-Glutamine_C5H10N2O3; Glycine_C2H5NO2; Glycerol_C3H8O3; Glycolaldehyde_C2H4O2; H2O_H2O; H+_H; potassium_K; magnesium; Sodium_Na; Nicotinate_C6H4NO2; Phosphate_HO4P; (R)-Pantothenate_C9H16NO5; Porphobilinogen_C10H13N2O4; L-Proline_C5H9NO2; Sulfate_O4S; Thiamin_C12H17N4OS; Urea_CH4N2O.
Boundary reactions, cytosol, both ways: (R)-mevalonate_C6H11O4.
Boundary reactions, extraorganism, enters the system: O2_O2.